Organism: Coxiella burnetii (strain RSA 493 / Nine Mile phase I)

Member: Lipoprotein signal peptidase, gene lspA (CBU_0397), UniProt Q83EC8, EC 3.4.23.36
  Release of signal peptides from bacterial membrane prolipoproteins. Hydrolyzes -Xaa-Yaa-Zaa-|-(S,diacylglyceryl)Cys-, in which Xaa is hydrophobic (preferably Leu), and Yaa (Ala or Ser) and Zaa (Gly or Ala) have small, neutral side chains.
  Location: Cell inner membrane; Multi-pass membrane protein
  Evidence for the pathway: by sequence model

Pathway: lipoprotein biosynthesis (signal peptide cleavage) (protein modification) in Coxiella burnetii (strain RSA 493 / Nine Mile phase I).
